Metabolic tracing experiments with [1,2,3-13C3]-glucose in human or Rhesus macaque red blood cells
Red blood cell metabolism in Rhesus macaques and humans: comparative biology of blood storage. Davide Stefanoni, et al. Haematologica. 2020 Aug;105(8):2174-2186. PMC7395274, F2

Metabolic tracing experiments with [1,2,3-13C3]-glucose in human or Rhesus macaque red blood cells. Incubation with the tracer for 1 h at 37°C allowed comparisons of the rate of 13C incorporation through glycolysis (+3 isotopologues) and the pentose phosphate pathway (PPP) (+2) in red blood cells from Rhesus macaques (green) and humans (red) at steady state. Rhesus macaque red blood cells showed significantly higher levels of 13C accumulation in intermediates of the glyoxylate pathway and late PPP products, but lower levels of labeled glutathione and purines. GSH: glutathione

Text mining of the figure suggests these Homo sapiens genes: APRT, MFAP1, FBP1, FOLR1, FOLR2, FUBP1, RAB14, L1CAM, RPS10, PSMD6
